# hsa-miR-6072

Organism: Mus musculus
Source: miRTarBase
Content: experimentally tested microRNA to target interactions; genes are those of the organism named

Weak evidence from HITS-CLIP聽, PMID 24038734 (1):
Ablim1
